Thiamine diphosphate biosynthesis in Pelodictyon phaeoclathratiforme (strain DSM 5477 / BU-1)

Class: Cofactor biosynthesis

Member: Phosphomethylpyrimidine synthase, gene thiC (Ppha_1778), UniProt B4SBF6, EC 4.1.99.17
  5-amino-1-(5-phospho-beta-D-ribosyl)imidazole + S-adenosyl-L-methionine = 4-amino-2-methyl-5-(phosphooxymethyl)pyrimidine + CO + 5'-deoxyadenosine + formate + L-methionine + 3 H(+) [RHEA:24840]
  Cofactors: [4Fe-4S] cluster
  Evidence for the pathway: by sequence model
Member: Thiazole synthase, gene thiG (Ppha_2003), UniProt B4SCL0, EC 2.8.1.10
  [ThiS sulfur-carrier protein]-C-terminal-Gly-aminoethanethioate + 2-iminoacetate + 1-deoxy-D-xylulose 5-phosphate = [ThiS sulfur-carrier protein]-C-terminal Gly-Gly + 2-[(2R,5Z)-2-carboxy-4-methylthiazol-5(2H)-ylidene]ethyl phosphate + 2 H2O + H(+) [RHEA:26297]
  Location: Cytoplasm
  Evidence for the pathway: by sequence model
